# Migraine Variant
Organism: Homo sapiens
Source: DisGeNet, disease

Members (9):
- CALCA, ESR1, FHL5, HTR2A, LRP1, PRDM16, SUGCT, TGFBR2, TRPM8